Pathway figure: Metabolism in tumor cells
Paper: Tumor Energy Metabolism and Potential of 3-Bromopyruvate as an Inhibitor of Aerobic Glycolysis: Implications in Tumor Treatment. Tengjiao Fan, et al. Cancers (Basel). 2019 Mar;11(3):317. PMC6468516, F2
Automatic matches of the figure's words to Homo sapiens gene names (unchecked): GAPDH, GRB2, CS

Caption: Schematic representation of metabolism in tumor cells. Mutation-mediated continuous activation of PI3K/AKT signaling pathway upregulates the expression of glucose transporters (GLUTs) and substantially enhances the capture of glucose into the cytoplasm by HK, and activates PFK or upregulates PFK expression, leading to the high rate of glucose influx, which in turn facilitates the aerobic glycolysis. The glycolytic switch in tumor cells allows the direct or indirect flux of glycolytic intermediates to many biosynthetic pathways (e.g., PPP, amino acid synthesis, lipid synthesis, and nucleotide synthesis), which provides the biomacromolecules and other materials required for producing new daughter cells. In addition, the intermediates of glutaminolysis are also used for synthesizing biomass that rapidly growing tumor cells need.
